Ortholog: Ras homolog gene family, member B
KEGG ortholog K07856
Symbol: RHOB

Pathways:
- Salmonella infection (map05132)

Functional classification:
- KEGG Orthology (KO) > Brite Hierarchies > Protein families: genetic information processing > Membrane trafficking
- KEGG Orthology (KO) > Brite Hierarchies > Protein families: signaling and cellular processes > GTP-binding proteins
- Membrane trafficking > Endosome - Lysosome transport > Rab GTPases and associated proteins > Rab associated proteins
- GTP-binding proteins > Small (monomeric) G-proteins > Rho Family > RhoA/B/C [OT]

Genes in model organisms:
- Homo sapiens (human): RHOB
- Mus musculus (house mouse): Rhob
- Rattus norvegicus (rat): Rhob

References:
- Chardin P et al. Coding sequence of human rho cDNAs clone 6 and clone 9. Nucleic Acids Res 16:2717 (1988) PMID:3283705
- Gampel A et al. Regulation of epidermal growth factor receptor traffic by the small GTPase rhoB. Curr Biol 9:955-8 (1999) doi:10.1016/S0960-9822(99)80422-9
